N1b-N1c:*-C4a:C1b+C8y-C1b+C8y
KEGG reaction class RC00026 (atom-type changes at the reaction centre, the different atoms and the matched atoms)

Substrate-product pairs
Tetrahydrofolate / 10-Formyltetrahydrofolate
Dihydrofolate / 10-Formyldihydrofolate

Reactions
10-Formyltetrahydrofolate + GDP-4-amino-4,6-dideoxy-alpha-D-mannose <=> Tetrahydrofolate + GDP-N-formyl-alpha-D-perosamine (R12790)
10-Formyltetrahydrofolate + 5'-Phosphoribosylglycinamide <=> Tetrahydrofolate + 5'-Phosphoribosyl-N-formylglycinamide (R04325)
10-Formyltetrahydrofolate + UDP-L-Ara4N <=> Tetrahydrofolate + UDP-L-Ara4FN (R07660)
ATP + Formate + Dihydrofolate <=> ADP + Orthophosphate + 10-Formyldihydrofolate (R02238)
Tetrahydrofolate + Formate + ATP <=> ADP + Orthophosphate + 10-Formyltetrahydrofolate (R00943)
L-Methionyl-tRNA + 10-Formyltetrahydrofolate <=> Tetrahydrofolate + N-Formylmethionyl-tRNA (R03940)
10-Formyltetrahydrofolate + 1-(5'-Phosphoribosyl)-5-amino-4-imidazolecarboxamide <=> Tetrahydrofolate + 1-(5'-Phosphoribosyl)-5-formamido-4-imidazolecarboxamide (R04560)
10-Formyltetrahydrofolate + NADP+ + H2O <=> Tetrahydrofolate + CO2 + NADPH + H+ (R00941)
10-Formyltetrahydrofolate + H2O <=> Formate + Tetrahydrofolate (R00944)

Pathways
One carbon pool by folate (rn00670)
Other carbon fixation pathways (rn00720)
Aminoacyl-tRNA biosynthesis (rn00970)
Metabolic pathways (rn01100)
Microbial metabolism in diverse environments (rn01120)
Carbon metabolism (rn01200)
Biosynthesis of cofactors (rn01240)

Orthologs
methylenetetrahydrofolate dehydrogenase (NADP+) / methenyltetrahydrofolate cyclohydrolase / formyltetrahydrofolate synthetase [EC:1.5.1.5 3.5.4.9 6.3.4.3] (K00288)
formyltetrahydrofolate dehydrogenase [EC:1.5.1.6] (K00289)
phosphoribosylglycinamide formyltransferase [EC:2.1.2.2] (K00601)
phosphoribosylaminoimidazolecarboxamide formyltransferase / IMP cyclohydrolase [EC:2.1.2.3 3.5.4.10] (K00602)
methionyl-tRNA formyltransferase [EC:2.1.2.9] (K00604)
GDP-perosamine N-formyltransferase [EC:2.1.2.14] (K00607)
formyltetrahydrofolate deformylase [EC:3.5.1.10] (K01433)
phosphoribosylglycinamide/phosphoribosylaminoimidazolecarboxamide formyltransferase [EC:2.1.2.2 2.1.2.3] (K01492)
formate--tetrahydrofolate ligase [EC:6.3.4.3] (K01938)
UDP-4-amino-4-deoxy-L-arabinose formyltransferase / UDP-glucuronic acid dehydrogenase (UDP-4-keto-hexauronic acid decarboxylating) [EC:2.1.2.13 1.1.1.305] (K10011)
phosphoribosylglycinamide formyltransferase 1 [EC:2.1.2.2] (K11175)
phosphoribosylamine--glycine ligase / phosphoribosylglycinamide formyltransferase / phosphoribosylformylglycinamidine cyclo-ligase [EC:6.3.4.13 2.1.2.2 6.3.3.1] (K11787)
monofunctional C1-tetrahydrofolate synthase, mitochondrial [EC:6.3.4.3] (K13402)
